MNXR161900: Phospholipid: diacylglycerol acyltransferase (16:0/20:5(5Z,8Z,11Z,14Z,17Z)/22:6(4Z,7Z,10Z,13Z,16Z,19Z))

Reaction: 1,2-Diacyl-sn-glycerol(16:0/20:5(5Z,8Z,11Z,14Z,17Z)) (MNXM1091517) + Phosphatidylcholine(14:0/22:6(4Z,7Z,10Z,13Z,16Z,19Z)) (MNXM1093716) = 1-14:0-2-lysophosphatidylcholine (MNXM1091648) + Triacylglycerol (16:0/20:5(5Z,8Z,11Z,14Z,17Z)/22:6(4Z,7Z,10Z,13Z,16Z,19Z)) (MNXM1094185)
Not balanced or not checked.
Compounds:
- 1,2-Diacyl-sn-glycerol(16:0/20:5(5Z,8Z,11Z,14Z,17Z)) (MNXM1091517; biggM:12dgr160205n3)
- Phosphatidylcholine(14:0/22:6(4Z,7Z,10Z,13Z,16Z,19Z)) (MNXM1093716; biggM:pc140226n3)
- 1-14:0-2-lysophosphatidylcholine (MNXM1091648; biggM:1agpc140)
- Triacylglycerol (16:0/20:5(5Z,8Z,11Z,14Z,17Z)/22:6(4Z,7Z,10Z,13Z,16Z,19Z)) (MNXM1094185; biggM:tag160205n3226n3)

The same reaction in each source database:
- BiGG PLDAGAT_PALM_EPA_DHA_PC_1_c (Phospholipid: diacylglycerol acyltransferase (16:0/20:5(5Z,8Z,11Z,14Z,17Z)/22:6(4Z,7Z,10Z,13Z,16Z,19Z))): 1-14:0-2-lysophosphatidylcholine + Triacylglycerol (16:0/20:5(5Z,8Z,11Z,14Z,17Z)/22:6(4Z,7Z,10Z,13Z,16Z,19Z)) = 1,2-Diacyl-sn-glycerol(16:0/20:5(5Z,8Z,11Z,14Z,17Z)) + Phosphatidylcholine(14:0/22:6(4Z,7Z,10Z,13Z,16Z,19Z))
